ruboxistaurin
Mus musculus, Comparative Toxicogenomics Database, MeSH C099154

Interactions in context:
- PRKCA affects the susceptibility to ruboxistaurin (PMID 19556521)
